N/A, Gap
Key event 119, AOP-Wiki

Level of organisation: Tissue
Organ: eggshell
Component: object eggshell (UBERON:0005079), action functional change
Upstream events: Reduction, Prostaglandin E2 concentration
Downstream events: Reduction, Ca and HCO3 transport to shell gland

Part of:
- Cyclooxygenase inhibition leading reproductive failure (AOP 28, as key event)

How it works:
Do NOT enter any biological descriptions for this key event!
This key event is intended as a placeholder for cases where there is a known gap of knowledge that should be noted in an AOP. If you would like to include information specific to your AOP when using this key event, you can include that information on the key event relationship pages that connect this key event to the key events in your AOP.

How it is measured or detected:
Do NOT enter any biological descriptions for this key event!
This key event is intended as a placeholder for cases where there is a known gap of knowledge that should be noted in an AOP. If you would like to include information specific to your AOP when using this key event, you can include that information on the key event relationship pages that connect this key event to the key events in your AOP.

Taxonomic applicability:
Do NOT enter any biological descriptions for this key event!
This key event is intended as a placeholder for cases where there is a known gap of knowledge that should be noted in an AOP. If you would like to include information specific to your AOP when using this key event, you can include that information on the key event relationship pages that connect this key event to the key events in your AOP.